EC 5.1.3.3: Aldose 1-epimerase (BRENDA) (part 1 of 2)
Reaction: alpha-D-glucose = beta-D-glucose
Class: Isomerases > Racemases and epimerases > Acting on carbohydrates and derivatives
Synonyms: Epimerase, aldose-1, Mutarotase, aldose mutarotase, Gal10p, aldose-1-epimerase, galactose mutarotase, mutarotase YeaD, aldose 1-epimerase, stYeaD, YeaD, galactose mutarotase/UDP-galactose 4-epimerase protein, galactomutarotase, GalM, aldose-l-epimerase, aldose 1-epimerase-like protein, NbAELP
BRENDA pathways: pentose phosphate pathway; starch degradation
KEGG pathways: Biosynthesis of secondary metabolites; Glycolysis / Gluconeogenesis; Microbial metabolism in diverse environments; Pentose phosphate pathway
MetaCyc pathways: 1,3-propanediol biosynthesis (engineered); D-galactose degradation I (Leloir pathway); trehalose degradation VI (periplasmic)

Protein in Bos taurus: studied in [Fishman 1973a, Fishman 1973b, Bailey 1975, Chang 1977, Rasul 2011]; ox; calf; adult; embryo calf [Mulhern 1973]
Reaction and mechanism in Bos taurus: alpha-D-glucose = beta-D-glucose (Trp is involved as glucose-binding site and catalysis of the mutarotation reaction is accomplished by a ring-distortion type of mechanism) [Fishman 1973b]
Natural substrates and products in Bos taurus: alpha-D-glucose -> beta-D-glucose [Rasul 2011]
Substrates and products in Bos taurus: alpha-D-glucose -> beta-D-glucose [Fishman 1973a, Fishman 1973b, Mulhern 1973, Bailey 1975, Chang 1977]; alpha-D-fucose -> beta-D-fucose [Bailey 1975]; alpha-D-galactose -> beta-D-galactose [Bailey 1975]; alpha-D-xylose -> beta-D-xylose [Bailey 1975]; alpha-L-arabinose -> beta-L-arabinose [Bailey 1975]; D-Galactose -> ? [Bailey 1975]
Inhibitors (-) in Bos taurus: Ag+ [Fishman 1973a]; Cd2+ [Fishman 1973a]; Co2+ [Fishman 1973a]; Cu2+ [Fishman 1973a]; diethylstilbestrol [Fishman 1973a, Mulhern 1973, Bailey 1975]; Hg2+ [Fishman 1973a, Bailey 1975]; N-Acetylimidazole [Fishman 1973a]; N-bromosuccinimide [Fishman 1973a]; Pb2+ [Fishman 1973a]; PCMB [Fishman 1973a]; phloretin [Fishman 1973a, Mulhern 1973, Bailey 1975]; Zn2+ [Fishman 1973a]; alpha-methyl-D-glucoside (competitive) [Fishman 1973b, Bailey 1975]; Hg2+ (competitive) [Fishman 1973b]; L-fucose (competitive) [Fishman 1973b, Bailey 1975]; L-Xylose (competitive) [Fishman 1973b, Bailey 1975]; estriol [Mulhern 1973]; estrone [Mulhern 1973]; phlorizin [Mulhern 1973, Bailey 1975]; progesterone (weak) [Mulhern 1973]; 2-deoxy-D-galactose (competitive) [Bailey 1975]; 2-deoxy-D-glucose (competitive) [Bailey 1975]; 2-deoxy-D-ribose (competitive) [Bailey 1975]; 3-O-methyl-D-glucose (competitive) [Bailey 1975]; beta-Methyl-D-xyloside (competitive) [Bailey 1975]; cellobiose (D-cellobiose, competitive) [Bailey 1975]; D-allose (competitive) [Bailey 1975]; D-arabinose (competitive) [Bailey 1975]; D-erythrose (competitive) [Bailey 1975]; D-fucose (competitive) [Bailey 1975]; D-galactose (competitive) [Bailey 1975]; D-galacturonic acid (competitive) [Bailey 1975]; D-glucuronic acid (competitive) [Bailey 1975]; D-Inositol (competitive) [Bailey 1975]; D-maltose (competitive) [Bailey 1975]; D-mannitol (competitive) [Bailey 1975]; D-melibiose (competitive) [Bailey 1975]; D-ribose (competitive) [Bailey 1975]; D-sorbitol (competitive) [Bailey 1975]; D-xylitol (competitive) [Bailey 1975]; D-xylose (competitive) [Bailey 1975]; erythritol (competitive) [Bailey 1975]; galactitol (competitive) [Bailey 1975]; L-arabinose (competitive) [Bailey 1975]; L-arabitol (competitive) [Bailey 1975]; L-Glucose (competitive) [Bailey 1975]
KM in Bos taurus: 5 mM for alpha-D-glucose (embryo) [Mulhern 1973]; 12 mM for alpha-D-glucose (alpha-D-glucose, newborn calf) [Mulhern 1973]; 19 mM for alpha-D-glucose (adult) [Mulhern 1973, Bailey 1975]; 2 mM for alpha-D-Fucose [Bailey 1975]; 6.5 mM for D-galactose [Bailey 1975]; 8.3 mM for alpha-L-arabinose [Bailey 1975]; 13.2 mM for alpha-D-xylose [Bailey 1975]
kcat in Bos taurus: 16500 s-1 for alpha-D-glucose [Fishman 1973a]
Specific activity in Bos taurus: 1.68 µmol/min/mg (crude enzyme, pH 7.4, temperature not specified in the publication) [Rasul 2011]; 14.03 µmol/min/mg (purified enzyme, pH 7.4, temperature not specified in the publication) [Rasul 2011]
Source tissue in Bos taurus: kidney (cortex) [Fishman 1973a, Fishman 1973b, Chang 1977]; kidney (calf) [Mulhern 1973]; kidney (adult) [Mulhern 1973]; liver (embryo calf) [Mulhern 1973]; kidney [Bailey 1975]; liver [Rasul 2011]
Subunits in Bos taurus: x * 36400, calculation from amino acid composition [Fishman 1973a]; monomer (1 * 36800, calf, SDS-PAGE) [Mulhern 1973]; monomer (1 * 37800, adult, SDS-PAGE) [Mulhern 1973]; x * 41300 [Rasul 2011]
Molecular weight in Bos taurus: 36400 Da (x * 36400, calculation from amino acid composition) [Fishman 1973a]; 36800 Da (1 * 36800, calf, SDS-PAGE) [Mulhern 1973]; 37000-38100 Da (adult, embryo and calf, sucrose density gradient centrifugation, gel filtration) [Mulhern 1973]; 37800 Da (1 * 37800, adult, SDS-PAGE) [Mulhern 1973]; enzyme undergoes a molecular transition to a more compact form [Bailey 1975]; 41300 Da (x * 41300) [Rasul 2011]
pH optimum in Bos taurus: 4-8 [Bailey 1975]; 7.4 (assay at) [Rasul 2011]
Thermal stability in Bos taurus: 50-55 °C (immobilized hog kidney enzyme is 5 to 50 times more stable as the soluble form of the closely related bovine kidney enzyme) [Chang 1977]
Stability in Bos taurus: photoinactivation in presence of methylene blue or rose bengal. A constant photoinactivation rate is observed in the range pH 5.5-8.0 which increases rapidly at higher values. The competitive inhibitor Hg2+ increases the photosensitivity of the enzyme. The competitive inhibitors, L-fucose and L-xylose protect from photoinactivation [Fishman 1973b]
Storage in Bos taurus: 4°C, stable for indefinite periods in EDTA buffer, slow inactivation when frozen [Bailey 1975]
Purification in Bos taurus: native enzyme 8.35fold from liver by ammonium sulfate fractionation, anion exchange chromatography, and gel filtration [Rasul 2011]
Names used in Bos taurus: aldose-l-epimerase [Rasul 2011]; Mutarotase [Rasul 2011]

Protein in Lactococcus lactis: subsp. cremonis MG1363 [Barrett 2004]; studied in [Thoden 2002a, Thoden 2003]; recombinant protein expressed in Escherichia coli [Thoden 2002b]
Reaction and mechanism in Lactococcus lactis: alpha-D-glucose = beta-D-glucose (residues responsible for anchoring the sugar include R71, H96, H170, D243 and E304. E304 may act as general acid/base) [Thoden 2002a]; alpha-D-glucose = beta-D-glucose (residues E304 and H170 are critical for catalysis and H96 and D243 are important for substrate positioning) [Thoden 2003]
Substrates and products in Lactococcus lactis: alpha-D-fucose -> beta-D-fucose [Thoden 2002b]; alpha-D-galactose -> beta-D-galactose [Thoden 2002b, Thoden 2003]; alpha-D-glucose -> beta-D-glucose [Thoden 2002b, Thoden 2003]; alpha-D-quinovose -> beta-D-quinovose [Thoden 2002b]; alpha-D-xylose -> beta-D-xylose [Thoden 2002b, Thoden 2003]; alpha-L-arabinose -> beta-L-arabinose [Thoden 2002b, Thoden 2003]
KM in Lactococcus lactis: 20 mM for alpha-D-galactose (pH 7.6, 25°C) [Thoden 2002b]; 21 mM for alpha-D-xylose (pH 7.6, 25°C) [Thoden 2002b]; 25 mM for alpha-D-Fucose (pH 7.6, 25°C) [Thoden 2002b]; 32 mM for alpha-L-arabinose (pH 7.6, 25°C) [Thoden 2002b]; 34 mM for alpha-D-glucose (pH 7.6, 25°C) [Thoden 2002b]; 37 mM for alpha-D-quinovose (pH 7.6, 25°C) [Thoden 2002b]; 19 mM for alpha-L-arabinose (mutant D243A, pH 7.6, 25°C) [Thoden 2003]; 20 mM for alpha-D-galactose (wild-type, pH 7.6, 25°C) [Thoden 2003]; 21 mM for alpha-D-xylose (wild-type, pH 7.6, 25°C) [Thoden 2003]; 32 mM for alpha-L-arabinose (wild-type, pH 7.6, 25°C) [Thoden 2003]; 33 mM for alpha-D-xylose (mutant D243N, pH 7.6, 25°C) [Thoden 2003]; 34 mM for alpha-D-glucose (wild-type, pH 7.6, 25°C) [Thoden 2003]; 38 mM for alpha-D-galactose (mutant D243N, pH 7.6, 25°C) [Thoden 2003]; 46 mM for alpha-D-glucose (mutant H96N, pH 7.6, 25°C) [Thoden 2003]; 52 mM for alpha-D-galactose (mutant D243A, pH 7.6, 25°C) [Thoden 2003]; 58 mM for alpha-L-arabinose (mutant H96N, pH 7.6, 25°C) [Thoden 2003]; 86 mM for alpha-D-xylose (mutant H96N, pH 7.6, 25°C) [Thoden 2003]; 120 mM for alpha-D-glucose (mutant D243N, pH 7.6, 25°C) [Thoden 2003]; 170 mM for alpha-L-arabinose (mutant D243N, pH 7.6, 25°C) [Thoden 2003]
kcat in Lactococcus lactis: 410 s-1 for alpha-D-xylose (pH 7.6, 25°C) [Thoden 2002b]; 430 s-1 for alpha-D-glucose (pH 7.6, 25°C) [Thoden 2002b]; 490 s-1 for alpha-D-quinovose (pH 7.6, 25°C) [Thoden 2002b]; 1700 s-1 for alpha-D-Fucose (pH 7.6, 25°C) [Thoden 2002b]; 3700 s-1 for alpha-D-galactose (pH 7.6, 25°C) [Thoden 2002b]; 5500 s-1 for alpha-L-arabinose (pH 7.6, 25°C) [Thoden 2002b]; 1 s-1 for alpha-D-xylose (mutant D243A, pH 7.6, 25°C) [Thoden 2003]; 2.1 s-1 for alpha-D-glucose (mutant D243A, pH 7.6, 25°C) [Thoden 2003]; 9 s-1 for alpha-L-arabinose (mutant D243A, pH 7.6, 25°C) [Thoden 2003]; 17 s-1 for alpha-D-glucose (mutant H96N, pH 7.6, 25°C) [Thoden 2003]; 50 s-1 for alpha-D-galactose (mutant D243A, pH 7.6, 25°C) [Thoden 2003]; 62 s-1 for alpha-L-arabinose (mutant H96N, pH 7.6, 25°C) [Thoden 2003]; 92 s-1 for alpha-D-xylose (mutant H96N, pH 7.6, 25°C) [Thoden 2003]; 140 s-1 for alpha-D-xylose (mutant D243N, pH 7.6, 25°C) [Thoden 2003]; 170 s-1 for alpha-D-galactose (mutant H96N, pH 7.6, 25°C) [Thoden 2003]; 250 s-1 for alpha-D-glucose (mutant D243N, pH 7.6, 25°C) [Thoden 2003]; 410 s-1 for alpha-D-xylose (wild-type, pH 7.6, 25°C) [Thoden 2003]; 430 s-1 for alpha-D-glucose (wild-type, pH 7.6, 25°C) [Thoden 2003]; 1500 s-1 for alpha-L-arabinose (mutant D243N, pH 7.6, 25°C) [Thoden 2003]; 2400 s-1 for alpha-D-galactose (mutant D243N, pH 7.6, 25°C) [Thoden 2003]; 3700 s-1 for alpha-D-galactose (wild-type, pH 7.6, 25°C) [Thoden 2003]; 5500 s-1 for alpha-L-arabinose (wild-type, pH 7.6, 25°C) [Thoden 2003]
Variants in Lactococcus lactis: D243A (drastic decrease in activity) [Thoden 2003]; D243N (decrease in kcat-value, increase in Km-value) [Thoden 2003]; E304A (no enzymic activity) [Thoden 2003]; E304Q (no enzymic activity) [Thoden 2003]; H170N (no enzymic activity) [Thoden 2003]; H96N (large decrease in kcat-value) [Thoden 2003]
Crystal structure in Lactococcus lactis: both apo-form and in complex with alpha,beta-D-galactose [Thoden 2002a]; in complex with D-glucose, D-fucose, D-quinovose, L-arabinose, or D-xylose [Thoden 2002b]; mutants H96N, H170N, D243N, D243A, E304Q, E304A, complexed with either D-glucose or D-galactose [Thoden 2003]
Cloning in Lactococcus lactis: expression in Corynebacterium glutamicum [Barrett 2004]; from genomic DNA [Thoden 2002a]
Names used in Lactococcus lactis: aldose-1-epimerase [Barrett 2004]; galactose mutarotase [Thoden 2002a]

Protein in Rattus norvegicus: studied in [Baba 1979, Toyoda 1983]
Natural substrates and products in Rattus norvegicus: may be involved in the metabolism of D-glucose in nuclei [Baba 1979]
Substrates and products in Rattus norvegicus: alpha-D-glucose -> beta-D-glucose [Baba 1979, Toyoda 1983]; alpha-D-fucose -> beta-D-fucose [Toyoda 1983]; alpha-D-galactose -> beta-D-galactose [Toyoda 1983]; alpha-D-xylose -> beta-D-xylose [Toyoda 1983]; alpha-L-arabinose -> beta-L-arabinose [Toyoda 1983]; beta-D-arabinose <=> alpha-D-arabinose [Toyoda 1983]; D-Fucose -> ? [Toyoda 1983]; D-glucose -> ? [Toyoda 1983]
KM in Rattus norvegicus: 2 mM for alpha-D-Fucose (alpha-D-xylose, enzyme form II from kidney and liver) [Toyoda 1983]; 5 mM for alpha-D-glucose (alpha-D-xylose, enzyme form I and II from small intestine) [Toyoda 1983]; 8 mM for alpha-D-xylose (enzyme form IV from liver) [Toyoda 1983]; 9 mM for alpha-D-xylose (enzyme form IV from kidney) [Toyoda 1983]; 10 mM for alpha-D-galactose (enzyme form III from kidney, enzyme form I and II from small intestine) [Toyoda 1983]; 11 mM for alpha-D-galactose (enzyme form IV from kidney) [Toyoda 1983]; 12 mM for alpha-D-glucose (beta-L-arabinose, enzyme form I from kidney, enzyme form III from liver) [Toyoda 1983]; 12 mM for alpha-D-glucose (alpha-D-galactose, enzyme form I from kidney) [Toyoda 1983]; 13 mM for D-fucose (alpha-D-galactose, enzyme form IV from liver) [Toyoda 1983]; 13 mM for D-fucose (beta-L-arabinose, enzyme form III from kidney) [Toyoda 1983]; 14 mM for alpha-D-galactose (alpha-D-xylose, enzyme form I2 from liver, enzyme form I from kidney) [Toyoda 1983]; 14 mM for alpha-D-galactose (enzyme form III from liver) [Toyoda 1983]; 15 mM for D-glucose (beta-L-arabinose, enzyme form IV from liver, enzyme form I and II from small intestine) [Toyoda 1983]; 15 mM for D-glucose (alpha-D-galactose, enzyme form II from kidney, enzyme form I1 from liver) [Toyoda 1983]; 15 mM for D-glucose (alpha-D-xylose, enzyme form I1 from liver) [Toyoda 1983]; 16 mM for alpha-D-galactose (enzyme form II from liver) [Toyoda 1983]; 17 mM for alpha-D-galactose (beta-L-arabinose, enzyme form II from kidney, enzyme form I1 from liver) [Toyoda 1983]; 17 mM for alpha-D-galactose (alpha-D-xylose, enzyme form III from kidney and liver) [Toyoda 1983]; 17 mM for alpha-D-galactose (enzyme form I2 from liver) [Toyoda 1983]; 18 mM for beta-D-arabinose (enzyme form I2 from liver) [Toyoda 1983]; 19 mM for alpha-D-glucose (beta-L-arabinose, enzyme form II from liver) [Toyoda 1983]; 30 mM for alpha-D-glucose (enzyme form I from kiney, enzyme form I1 from liver, enzyme form IV from liver) [Toyoda 1983]; 31 mM for alpha-D-glucose (enzyme form I2 from liver, enzyme form I and II from small intestine) [Toyoda 1983]; 33 mM for alpha-D-glucose (enzyme form IV from kidney, enzyme form III from liver) [Toyoda 1983]; 34 mM for alpha-D-glucose (enzyme form II from kidney and liver) [Toyoda 1983]; 35 mM for alpha-D-glucose (enzyme form II from kidney) [Toyoda 1983]
Specific activity in Rattus norvegicus: 16.3 µmol/min/mg (enzyme form I, small intestine) [Toyoda 1983]; 35.8 µmol/min/mg (enzyme form II, small intestine) [Toyoda 1983]; 510 µmol/min/mg (enzyme form II, kidney) [Toyoda 1983]; 512 µmol/min/mg (enzyme form I, kidney) [Toyoda 1983]; 709 µmol/min/mg (enzyme form II, liver) [Toyoda 1983]; 720 µmol/min/mg (enzyme form I1, liver) [Toyoda 1983]; 745 µmol/min/mg (enzyme form I2, liver) [Toyoda 1983]
Localisation in Rattus norvegicus: nucleus (of epithelial cells of renal tubules and glomeruli) [Baba 1979]; nucleus (of liver parenchymal cells and small intestine mucosal cells) [Toyoda 1983]
Source tissue in Rattus norvegicus: kidney (epithelial cells of renal tubules and glomeruli) [Baba 1979]; kidney (adult animals, 4 enzyme forms: I, II, III, and IV. Enzyme activity increases gradually after birth and reaches a maximum near adult level within 20 days) [Toyoda 1983]; liver (parenchymal cells, adult animals, 4 enzyme forms: I, II, III, and IV. Enzyme form I is separated into type I1 and I2. Enzyme activity increases gradually after birth and reaches a maximum near adult level within 20 days) [Toyoda 1983]; small intestine (mucosal cells, 10-day-old rats: 4 enzyme forms, I-IV. Adult rats: 2 enzyme forms, I and II, enzyme activity in suckling rats is several times higher than that of adult rats) [Toyoda 1983]
Subunits in Rattus norvegicus: x * 41000, enzyme form II from kidney and liver, SDS-PAGE [Toyoda 1983]; x * 41800, enzyme form I from kidney, SDS-PAGE [Toyoda 1983]; x * 41300, enzyme form I1 and I2 from liver, SDS-PAGE [Toyoda 1983]
Molecular weight in Rattus norvegicus: 41000 Da (x * 41000, enzyme form II from kidney and liver, SDS-PAGE) [Toyoda 1983]; 41300 Da (x * 41300, enzyme form I1 and I2 from liver, SDS-PAGE) [Toyoda 1983]; 41800 Da (x * 41800, enzyme form I from kidney, SDS-PAGE) [Toyoda 1983]
pH optimum in Rattus norvegicus: 7-7.5 (enzyme form I and II from kidney, enzyme form I2 and II from liver, enzyme form I and II from small intestine) [Toyoda 1983]
Temperature optimum in Rattus norvegicus: 35-38 °C [Toyoda 1983]
Thermal stability in Rattus norvegicus: 50 °C (stable up to, enzyme form I and II from kidney liver and small instetine) [Toyoda 1983]
Purification in Rattus norvegicus: enzyme form I and II from kidney and enzyme form II from liver [Toyoda 1983]

Protein in Escherichia coli: studied in [Hucho 1971, Mulhern 1973, Bailey 1975, Bouffard 1994, Beebe 1998, Chiriac 2008, You 2010]; galM (P0A9C3) [Beebe 2003]
Reaction and mechanism in Escherichia coli: alpha-D-glucose = beta-D-glucose (the mechanism of the enzymatically catalyzed mutarotation is basically different from that of the nonenzymatically catalyzed mutarotation. The mutarotase acts primarily as a base catalyst. The enzymatically catalyzed mutarotation proceeds via the acyclic aldehyde form of the aldose) [Hucho 1971]; alpha-D-glucose = beta-D-glucose (concerted general acid/general base mechanism) [Beebe 1998]; alpha-D-glucose = beta-D-glucose (mechanism, one of the catalytic groups H104, H175, or E309, shuttles a proton to and from the endocyclic oxygen and the other two shuttle protons to the anomeric oxygen atoms. Ring opening of alpha-D-glucose limits the rate at low pH, but ring closure does not become rate limiting at pH up to 8.5) [Beebe 2003]
Substrates and products in Escherichia coli: alpha-D-galactose -> beta-D-galactose [Hucho 1971, Bailey 1975, Beebe 2003]; alpha-D-glucose -> beta-D-glucose [Hucho 1971, Mulhern 1973, Bailey 1975, Bouffard 1994, Beebe 1998, Beebe 2003]; alpha-D-xylose -> beta-D-xylose (no specification of anomeric form) [Hucho 1971]; beta-Lactose -> alpha-Lactose (no specification of anomeric form) [Hucho 1971]; D-Fucose -> ? [Hucho 1971]; D-Galactose -> ? [Hucho 1971, Bailey 1975]; D-glucose -> ? [Hucho 1971]; D-Xylose -> ? [Hucho 1971]; alpha-D-xylose -> beta-D-xylose [Bailey 1975, Bouffard 1994]
Cofactors in Escherichia coli: no oxidoreduction cofactor [Beebe 1998]
Metals and ions in Escherichia coli: no metal ion found [Beebe 1998]
Inhibitors (-) in Escherichia coli: alpha-O-Methylglycoside [Hucho 1971]; D-galactono-gamma-lactone [Hucho 1971]; D-glucono-1,5-lactone [Hucho 1971]; DL-glyceraldehyde [Hucho 1971]; phlorizin [Hucho 1971, Mulhern 1973, Bailey 1975]; diethyldicarbonate (complete loss of activity, galactose partly saves) [Beebe 1998]
KM in Escherichia coli: 6.5 mM for D-galactose [Hucho 1971, Bailey 1975]; 13 mM for D-fucose [Hucho 1971]; 15 mM for D-glucose [Hucho 1971]; 23 mM for D-xylose [Hucho 1971]; 475 mM for lactose [Hucho 1971]; 17 mM for alpha-D-glucose (mutant H104Q, pH 7.5, 27°C) [Beebe 1998]; 29 mM for alpha-D-glucose (wild-type, pH 7.5, 27°C) [Beebe 1998]; 4 mM for alpha-D-galactose (pH 7.0, 25°C) [Beebe 2003]; 38 mM for alpha-D-glucose (pH 7.0, 25°C) [Beebe 2003]
kcat in Escherichia coli: 3300 s-1 for alpha-D-glucose (mutant H104Q, pH 7.5, 27°C) [Beebe 1998]; 22000 s-1 for alpha-D-glucose (wild-type, pH 7.5, 27°C) [Beebe 1998]; turnover number is not dependent on pH-value [Beebe 2003]; 18400 s-1 for alpha-D-galactose (pH 7.0, 25°C) [Beebe 2003]; 19000 s-1 for alpha-D-glucose (pH 7.0, 25°C) [Beebe 2003]
Localisation in Escherichia coli: periplasm [Bouffard 1994]
Source tissue in Escherichia coli: culture medium (when overexpressed) [Bouffard 1994]
Variants in Escherichia coli: H104Q (about 600fold increase in Km-value) [Beebe 1998]; H175N (no enzymic activity detected) [Beebe 1998]
Subunits in Escherichia coli: monomer (1 * 34000, SDS-PAGE) [You 2010]
Molecular weight in Escherichia coli: enzyme undergoes a molecular transition to a more compact form [Bailey 1975]; 34000 Da (gel filtration) [You 2010]
pH stability in Escherichia coli: 2-10 (5 min, stable) [Hucho 1971]
Thermal stability in Escherichia coli: 45 °C (slow precipitation starts after a few minutes. High substrate concentrations stabilize) [Hucho 1971]; 27 °C (pH 6.0, full activity for at least 4.8 h) [Beebe 1998]
Crystal structure in Escherichia coli: hanging drop vapor diffusion method, using 30% (w/v) polyethylene glycol 4000, 200 mM sodium acetate and 100 mM Tris-HCl pH 8.5 [You 2010]
Cloning in Escherichia coli: efficient stereospecific enzymatic synthesis of L-[15N]-valine, L-[15N]-leucine, L-[15N]-norvaline, L-[15N]-norleucine and L-[15N]-isoleucine from the corresponding alpha-keto acids by coupling the reactions catalysed by leucine dehydrogenase and glucose dehydrogenase/galactose mutarotase. Giving high yields of L-amino acids, the procedure is economical and easy to perform and to monitor at a synthetically useful scale of 1-10 g. Substrates alpha-ketoisovalerate, alpha-ketoisocaproate, alpha-ketovalerate, alpha-ketocaproateand alpha-keto-beta-methylvalerate are converted to products L-valine, L-leucine, L-norvaline, L-isoleucine with yields of 90%, 92.5%, 92%, 80%, and 95%, respectively [Chiriac 2008]; expressed in Escherichia coli Rosetta (DE3) cells [You 2010]
Purification in Escherichia coli: Ni-NTA affinity column chromatography and Superdex 200 gel filtration [You 2010]
Names used in Escherichia coli: GalM [Chiriac 2008]; YeaD [You 2010]

Protein in Sus scrofa: hog [Mulhern 1973, Gernert 1974, Chang 1977, Toyoda 1982, Kuchel 1988, Taguchi 1993, Nakamura 1993]; studied in [Weibel 1976]; commercial preapration, mutarotase with activity of 100 U/mg [Soldatkin 2008]
Substrates and products in Sus scrofa: alpha-D-glucose -> beta-D-glucose [Mulhern 1973, Gernert 1974, Weibel 1976, Chang 1977, Toyoda 1982, Kuchel 1988, Taguchi 1993, Nakamura 1993]; beta-Glucose 6-phosphate -> alpha-Glucose-6-phosphate [Gernert 1974]
Inhibitors (-) in Sus scrofa: 1,5-Anhydro-D-fructose (slight inhibition) [Taguchi 1993]; 1,5-anhydro-D-glucitol (slight inhibition) [Taguchi 1993]
KM in Sus scrofa: 19 mM for alpha-D-glucose (alpha-D-glucose, kidney, embryo and adult) [Mulhern 1973]; 40 mM for alpha-D-glucose (immobilized enzyme) [Chang 1977]; 19 mM for alpha-D-glucose (alpha-D-glucose) [Toyoda 1982]; equilibrium exchange kinetic studies [Kuchel 1988]
Source tissue in Sus scrofa: kidney [Mulhern 1973, Kuchel 1988, Taguchi 1993]; kidney (cortex) [Gernert 1974, Weibel 1976, Chang 1977, Toyoda 1982]
Subunits in Sus scrofa: monomer [Mulhern 1973]; monomer (1 * 41000, enzyme form I and II, SDS-PAGE) [Toyoda 1982]; structural analysis of the N-terminal-blocked peptides [Nakamura 1993]
Molecular weight in Sus scrofa: 38500 Da (enzyme form II, sucrose density gradient centrifugation) [Toyoda 1982]; 38800 Da (enzyme form III, sucrose density gradient centrifugation) [Toyoda 1982]; 39000 Da (enzyme form II, sucrose density gradient centrifugation) [Toyoda 1982]; 39100 Da (enzyme form IV, sucrose density gradient centrifugation) [Toyoda 1982]; 41000 Da (1 * 41000, enzyme form I and II, SDS-PAGE) [Toyoda 1982]
pH optimum in Sus scrofa: 5.6 (beta-glucose-6-phosphate) [Gernert 1974]; 6.5-8 (free and immobilized enzyme) [Chang 1977]; 7.4 (enzyme form I, II, III, and IV) [Toyoda 1982]
pH range in Sus scrofa: 6-9 (6.0: about 70% of maximal activity, free enzyme. About 90% of maximal activity, immobilized enzyme, 9: about 40% of maximal activity, free enzyme. About 60% of maximal activity, immobilized enzyme) [Chang 1977]
Temperature optimum in Sus scrofa: 40-45 °C [Chang 1977]; 30-37 °C (enzyme form I, II, III, and IV) [Toyoda 1982]
Temperature range in Sus scrofa: 20-55 °C (20°C: about 50% of maximal activity, 55°C: about 80% of maximal activity, immobilized enzyme) [Chang 1977]
Thermal stability in Sus scrofa: 50-55 °C (immobilized hog kidney enzyme is 5 to 50 times more stable as the soluble form of the closely related bovine kidney enzyme) [Chang 1977]
Stability in Sus scrofa: immobilization to porious silica does not stabilize the enzyme to a sufficient degree that it can be used for long periods of time [Chang 1977]
Purification in Sus scrofa: multiple forms: I, II, III, and IV. Two major forms: I and II are purified [Toyoda 1982]
Application in Sus scrofa: analysis (kinetic assay method for aldose 1-epimerase based upon fast in situ generation of alpha-D-glucose employing hydrolysis of sucrose by beta-fructofuranosidase and a subsequent reporter reaction involving the aerobic oxidation of beta-D-glucose via glucose o) [Weibel 1976]; analysis (conductometric biosensor for sucrose determination using a membrane containing enzymes invertase, mutarotase, and glucose oxidase as a sensitive element immobilized on the conductometric interdigitated planar electrodes. The biosensor demonstrates high selectivity, operational stability and reproducibility) [Soldatkin 2008]

Protein in Aspergillus niger: studied in [Kinoshita 1981]
Substrates and products in Aspergillus niger: alpha-D-galactose -> beta-D-galactose (105% of the activity relative to alpha-D-glucose) [Kinoshita 1981]; alpha-D-glucose -> beta-D-glucose [Kinoshita 1981]; alpha-D-xylose -> beta-D-xylose (31% of the activity relative to alpha-D-glucose) [Kinoshita 1981]; alpha-L-arabinose -> beta-L-arabinose (beta-L-arabinose is epimerized at 108% of the activity relative to alpha-D-glucose) [Kinoshita 1981]; beta-D-Cellobiose -> ? (15% of the activity relative to alpha-D-glucose) [Kinoshita 1981]; beta-D-Fructose -> alpha-D-Fructose (135% of the activity relative to alpha-D-glucose) [Kinoshita 1981]; beta-Lactose -> alpha-Lactose (10% of the activity relative to alpha-D-glucose) [Kinoshita 1981]; beta-Maltose -> alpha-Maltose (13% of the activity relative to alpha-D-glucose) [Kinoshita 1981]
KM in Aspergillus niger: 50 mM for alpha-D-glucose [Kinoshita 1981]
kcat in Aspergillus niger: 2600 s-1 for alpha-D-glucose [Kinoshita 1981]
Specific activity in Aspergillus niger: 4.6 µmol/min/mg [Kinoshita 1981]
Subunits in Aspergillus niger: dimer (2 * 130000, SDS-PAGE) [Kinoshita 1981]
Molecular weight in Aspergillus niger: 130000 Da (2 * 130000, SDS-PAGE) [Kinoshita 1981]; 260000 Da (gel filtration) [Kinoshita 1981]
pH range in Aspergillus niger: 5-7 [Kinoshita 1981]
pH stability in Aspergillus niger: 2 (20°C, 24 h, complete loss of activity) [Kinoshita 1981]; 3 (20°C, 24 h, 50% loss of activity) [Kinoshita 1981]; 5.5-9 (20°C, 24 h, no inactivation) [Kinoshita 1981]; 10.5 (20°C, 24 h, 66% loss of activity) [Kinoshita 1981]; 11 (20°C, 24 h, complete loss of activity) [Kinoshita 1981]
Thermal stability in Aspergillus niger: 55 °C (30 min, stable below) [Kinoshita 1981]; 60 °C (30 min, 5% loss of activity) [Kinoshita 1981]; 65 °C (30 min, 25% loss of activity) [Kinoshita 1981]; 75 °C (half-life: 6.9 min) [Kinoshita 1981]
Application in Aspergillus niger: analysis (rapid determination of glucose by aldose 1-epimerase) [Kinoshita 1981]

Protein in Capsicum frutescens: green pepper [Mulhern 1973, Bailey 1975, Fishman 1975]
Substrates and products in Capsicum frutescens: alpha-D-glucose -> beta-D-glucose [Mulhern 1973, Bailey 1975, Fishman 1975]; alpha-D-galactose -> beta-D-galactose [Bailey 1975, Fishman 1975]; alpha-D-xylose -> beta-D-xylose [Bailey 1975, Fishman 1975]; alpha-L-arabinose -> beta-L-arabinose [Bailey 1975, Fishman 1975]
Inhibitors (-) in Capsicum frutescens: phloretin [Mulhern 1973, Bailey 1975]; alpha-methyl-D-glucoside [Bailey 1975, Fishman 1975]; cellobiose [Bailey 1975, Fishman 1975]; D-galactose [Bailey 1975, Fishman 1975]; D-maltose [Bailey 1975, Fishman 1975]; Hg2+ [Bailey 1975]; L-arabinose [Bailey 1975, Fishman 1975]; L-Xylose [Bailey 1975, Fishman 1975]; D-fructose [Fishman 1975]; Hg2+ (HgCl2) [Fishman 1975]; lactose [Fishman 1975]; phloretin (weak) [Fishman 1975]; phlorizin (not) [Fishman 1975]; sucrose [Fishman 1975]
kcat in Capsicum frutescens: 13300 s-1 for alpha-D-glucose [Fishman 1975]
Molecular weight in Capsicum frutescens: 38300 Da (gel filtration) [Mulhern 1973]; enzyme undergoes a molecular transition to a more compact form [Bailey 1975]; 50000 Da (sedimetation data) [Fishman 1975]
pH optimum in Capsicum frutescens: 7.4 [Fishman 1975]
Temperature optimum in Capsicum frutescens: 40 °C [Fishman 1975]

References:
[Hucho 1971] Hucho, F.; Wallenfels, K. The enzymatically catalyzed mutarotation. The mechanism of action of mutarotase (aldose 1-epimerase) from Escherichia coli (1971), Eur. J. Biochem., 23, 489-496.
[Fishman 1973a] Fishman, P.H.; Pentchev, P.G.; Bailey, J.M. Analysis of a crystalline mutarotase from bovine kidney cortex (1973), Biochemistry, 12, 2490-2495.
[Fishman 1973b] Fishman, P.H.; Kusiak, J.W.; Bailey, J.M. Studies on mutarotase: photooxidation reactions and nature of the enzyme catalysis (1973), Biochemistry, 12, 2540-2544.
[Mulhern 1973] Mulhern, S.A.; Fishman, P.H.; Kusiak, J.W.; Bailey, J.M. Physical characteristics and chemi-osmotic transformations of mutarotases from various species (1973), J. Biol. Chem., 248, 4163-4173.
[Gernert 1974] Gernert, E.; Keston, A.S. Mutarotase (aldose-1-epimerase) catalyzed anomerization of glucose-6-phosphate (1974), Arch. Biochem. Biophys., 161, 420-425.
[Bailey 1975] Bailey, J.M.; Fishman, P.H.; Kusiak, J.W.; Mulhern, S.; Pentchev, P.G. Mutarotase (aldose 1-epimerase) from kidney cortex (1975), Methods Enzymol., 41, 471-484.
[Fishman 1975] Fishman, P.H.; Pentchev, P.G.; Bailey, J.M. Mutarotase from higher plants (1975), Methods Enzymol., 41, 484-487.
[Weibel 1976] Weibel, M.K. A coupled enzyme assay for aldose 1-epimerase (1976), Anal. Biochem., 70, 489-494.
[Chang 1977] Chang, H.N.; Reilly, P.J. Immobilization and characterization of hog kidney mutarotase (1977), Biotechnol. Bioeng., 19, 923-928.
[Baba 1979] Baba, S.; Arimoto, Y.; Yoshikawa, D.; Toyoda, Y.; Miwa, I.; Okuda, J. The localization of mutarotase in rat kidney (1979), Experientia, 35, 1094-1097.
[Kinoshita 1981] Kinoshita, S.; Kadota, K.; Taguchi, H. Purification and properties of aldose 1-epimerase from Aspergillus niger (1981), Biochim. Biophys. Acta, 662, 285-290.
[Toyoda 1982] Toyoda, Y.; Miwa, I.; Okuda, J. Purification and characterization of multiple forms of mutarotase from hog kidney cortex (1982), J. Biochem., 91, 1889-1898.
[Toyoda 1983] Toyoda, Y.; Miwa, I.; Okuda, J. Multiple forms of mutarotases from the kidney, liver, and small intestine of rats: purification, properties, subcellular localization and developmental changes (1983), J. Biochem., 94, 421-431.
[Kuchel 1988] Kuchel, P.W.; Bulliman, B.T.; Chapman, B.E. Mutarotase equilibrium exchange kinetics studied by 13C-NMR (1988), Biophys. Chem., 32, 89-95.
[Taguchi 1993] Taguchi, T.; Haruna, M.; Okuda, J. Effects of 1,5-anhydro-D-fructose on selected glucose-metabolizing enzymes (1993), Biotechnol. Appl. Biochem., 18, 275-283.
[Bouffard 1994] Bouffard, G.G.; Rudd, K.E.; Adhya, S.L. Dependence of lactose metabolism upon mutarotase encoded in the gal operon in Escherichia coli (1994), J. Mol. Biol., 244, 269-278.
[Nakamura 1993] Nakamura, T.; Kinoshita, T.; Kitazawa, S.; Kimura, A.; Chiba, S. Structure determination of N-terminal-blocked peptide from hog kidney aldose 1-epimerase by tandem mass spectrometry (1993), Biosci. Biotechnol. Biochem., 57, 1772-1774.
[Barrett 2004] Barrett, E.; Stanton, C.; Zelder, O.; Fitzgerald, G.; Ross, R.P. Heterologous expression of lactose- and galactose-utilizing pathways from lactic acid bacteria in Corynebacterium glutamicum for production of lysine in whey (2004), Appl. Environ. Microbiol., 70, 2861-2866.
[Beebe 1998] Beebe, J.A.; Frey, P.A. Galactose mutarotase: purification, characterization, and investigations of two important histidine residues (1998), Biochemistry, 37, 14989-14997.
[Beebe 2003] Beebe, J.A.; Arabshahi, A.; Clifton, J.G.; Ringe, D.; Petsko, G.A.; Frey, P.A. Galactose mutarotase: pH dependence of enzymatic mutarotation (2003), Biochemistry, 42, 4414-4420.
[Thoden 2002a] Thoden, J.B.; Holden, H.M. High resolution X-ray structure of galactose mutarotase from Lactococcus lactis (2002), J. Biol. Chem., 277, 20854-20861.
[Thoden 2002b] Thoden, J.B.; Kim, J.; Raushel, F.M.; Holden, H.M. Structural and kinetic studies of sugar binding to galactose mutarotase from Lactococcus lactis (2002), J. Biol. Chem., 277, 45458-45465.
[Thoden 2003] Thoden, J.B.; Kim, J.; Raushel, F.M.; Holden, H.M. The catalytic mechanism of galactose mutarotase (2003), Protein Sci., 12, 1051-1059.
[Chiriac 2008] Chiriac, M.; Lupan, I.; Bucurenci, N.; Popescu, O.; Palibroda, N. Stereoselective synthesis of L-[15N] amino acids with glucose dehydrogenase and galactose mutarotase as NADH regenerating system (2008), J. Labelled Compd. Radiopharm., 51, 171-174.
[Soldatkin 2008] Soldatkin, O.O.; Peshkova, V.M.; Dzyadevych, S.V.; Soldatkin, A.P.; Jaffrezic-Renault, N.; Elskaya, A.V. Novel sucrose three-enzyme conductometric biosensor (2008), Mater. Sci. Eng. C, 28, 959-964.
[You 2010] You, W.; Qiu, X.; Zhang, Y.; Ma, J.; Gao, Y.; Zhang, X.; Niu, L.; Teng, M. Crystallization and preliminary X-ray diffraction analysis of the putative aldose 1-epimerase YeaD from Escherichia coli (2010), Acta Crystallogr. Sect. F, 66, 951-953.
[Rasul 2011] Rasul, S.; Zia, M.; Ali, S. Aldose-l-epimerase: isolation and purification from bovine liver (2011), World Appl. Sci. J., 13, 1620-1623.